Glucagon (GCG, UniProt P01275)

Organism: Homo sapiens

Function:
Glucagon plays a key role in glucose metabolism and homeostasis. Regulates blood glucose by increasing gluconeogenesis and decreasing glycolysis. A counterregulatory hormone of insulin, raises plasma glucose levels in response to insulin-induced hypoglycemia. Plays an important role in initiating and maintaining hyperglycemic conditions in diabetes.

Regulation:
Calcium activates (+) Glucagon